Subunit: CTBP2
Organism: Homo sapiens

Complexes listed under this subunit:
- CTBP2 x4, RAI2 x3 [PDB; PDB:8ati]
- HT_SC_Cluster332: PHGDH, CTBP2 [Compleat]
- CTBP2 x8 [PDB; PDB:2ome, PDB:6wkw, PDB:4lcj]